MNXR118222: RXN-13644.c

Reaction: a reduced two electron carrier + carlactone carboxylate = O2 + Acceptor + (11R)-carlactone
Not balanced or not checked.
Compounds:
- a reduced two electron carrier (MNXM36; metacycM:Donor-H2), H4*, charge 0, SMILES [H][*]([H])([H])[H]
- carlactone carboxylate (MNXM97458; metacycM:CPD-14651), C19H23O5, charge -1, SMILES CC1=CC(O/C=C(\C=C\C2=C(C)CCCC2(C)C)C(=O)[O-])OC1=O
- O2 (MNXM735438; chebi:15379), O2, charge 0, SMILES O=O
- Acceptor (MNXM8975; keggC:C00028)
- (11R)-carlactone (MNXM97144; chebi:194508), C19H26O3, charge 0, SMILES CC1=C[C@H](O/C=C(C)\C=C\C2=C(C)CCCC2(C)C)OC1=O

The same reaction in each source database:
- MetaCyc RXN-13644: carlactone + dioxygen + an oxidized electron carrier => carlactone carboxylate + a reduced two electron carrier + H+
- ModelSEED rxn37742 (RXN-13644.c): O2 + Acceptor + carlactone = H+ + Donor-H2 + carlactone carboxylate
